Organism: Homo sapiens (Human)

Member: ER degradation-enhancing alpha-mannosidase-like protein 3, gene EDEM3, UniProt Q9BZQ6, EC 3.2.1.113
  N(4)-(alpha-D-Man-(1->2)-alpha-D-Man-(1->2)-alpha-D-Man-(1->3)-[alpha-D-Man-(1->2)-alpha-D-Man-(1->3)-[alpha-D-Man-(1->2)-alpha-D-Man-(1->6)]-alpha-D-Man-(1->6)]-beta-D-Man-(1->4)-beta-D-GlcNAc-(1->4)-beta-D-GlcNAc)-L-asparaginyl-[protein] (N-glucan mannose isomer 9A1,2,3B1,2,3) + 4 H2O = N(4)-(alpha-D-Man-(1->3)-[alpha-D-Man-(1->3)-[alpha-D-Man-(1->6)]-alpha-D-Man-(1->6)]-beta-D-Man-(1->4)-beta-D-GlcNAc-(1->4)-beta-D-GlcNAc)-L-asparaginyl-[protein] (N-glucan mannose isomer 5A1,2) + 4 beta-D-mannose [RHEA:56008]
  N(4)-(alpha-D-Man-(1->2)-alpha-D-Man-(1->2)-alpha-D-Man-(1->3)-[alpha-D-Man-(1->3)-[alpha-D-Man-(1->2)-alpha-D-Man-(1->6)]-alpha-D-Man-(1->6)]-beta-D-Man-(1->4)-beta-D-GlcNAc-(1->4)-beta-D-GlcNAc)-L-asparaginyl-[protein] (N-glucan mannose isomer 8A1,2,3B1,3) + 3 H2O = N(4)-(alpha-D-Man-(1->3)-[alpha-D-Man-(1->3)-[alpha-D-Man-(1->6)]-alpha-D-Man-(1->6)]-beta-D-Man-(1->4)-beta-D-GlcNAc-(1->4)-beta-D-GlcNAc)-L-asparaginyl-[protein] (N-glucan mannose isomer 5A1,2) + 3 beta-D-mannose [RHEA:56028]
  Cofactors: Ca(2+)
  Location: Endoplasmic reticulum lumen
  Evidence for the pathway: by similarity
Member: Nucleoside diphosphate phosphatase ENTPD5, gene ENTPD5, UniProt O75356, EC 3.6.1.6
  a ribonucleoside 5'-diphosphate + H2O => a ribonucleoside 5'-phosphate + phosphate + H(+) [RHEA:36799] PMID:10400613, PMID:15698960
  GDP + H2O => GMP + phosphate + H(+) [RHEA:22156] PMID:15698960
  UDP + H2O => UMP + phosphate + H(+) [RHEA:64876] PMID:15698960
  IDP + H2O => IMP + phosphate + H(+) [RHEA:35207] PMID:15698960
  CDP + H2O => CMP + phosphate + H(+) [RHEA:64880] PMID:10400613
  ADP + H2O => AMP + phosphate + H(+) [RHEA:61436] PMID:10400613
  Cofactors: Ca(2+), Mg(2+)
  Location: Endoplasmic reticulum. Secreted
  Function: Hydrolyzes nucleoside diphosphates with a preference for GDP, IDP and UDP compared to ADP and CDP (PubMed:10400613, PubMed:15698960). In the lumen of the endoplasmic reticulum, hydrolyzes UDP that acts as an end-product feedback inhibitor of the UDP-Glc:glycoprotein glucosyltransferases. UMP can be transported back by an UDP-sugar antiporter to the cytosol where it is consumed to regenerate UDP-glucose. Therefore, it positively regulates protein reglucosylation by clearing UDP from the ER lumen and by promoting the regeneration of UDP-glucose. Protein reglucosylation is essential to proper glycoprotein folding and quality control in the ER (By similarity).
  Evidence for the pathway: by similarity
Member: Exostosin-1, gene EXT1, UniProt Q16394, EC 2.4.1.225
  3-O-{alpha-D-GlcNAc-[(1->4)-beta-D-GlcA-(1->4)-alpha-D-GlcNAc](n)-(1->4)-beta-D-GlcA-(1->3)-beta-D-Gal-(1->3)-beta-D-Gal-(1->4)-beta-D-Xyl}-L-seryl-[protein] + UDP-alpha-D-glucuronate => 3-O-{[(1->4)-beta-D-GlcA-(1->4)-alpha-D-GlcNAc](n+1)-(1->4)-beta-D-GlcA-(1->3)-beta-D-Gal-(1->3)-beta-D-Gal-(1->4)-beta-D-Xyl}-L-seryl-[protein] + UDP + H(+) [RHEA:20908] PMID:10639137, PMID:36593275
  Location: Golgi apparatus membrane; Single-pass type II membrane protein. Golgi apparatus, cis-Golgi network membrane; Single-pass type II membrane protein. Endoplasmic reticulum membrane; Single-pass type II membrane protein
  Function: Glycosyltransferase forming with EXT2 the heterodimeric heparan sulfate polymerase which catalyzes the elongation of the heparan sulfate glycan backbone (PubMed:10639137, PubMed:22660413, PubMed:36402845, PubMed:36593275, PubMed:9620772). Glycan backbone extension consists in the alternating transfer of (1->4)-beta-D-GlcA and (1->4)-alpha-D-GlcNAc residues from their respective UDP-sugar donors. Both EXT1 and EXT2 are required for the full activity of the polymerase since EXT1 bears the N-acetylglucosaminyl-proteoglycan 4-beta-glucuronosyltransferase activity within the complex while EXT2 carries the glucuronosyl-N-acetylglucosaminyl-proteoglycan 4-alpha-N-acetylglucosaminyltransferase activity (PubMed:36402845, PubMed:36593275). Heparan sulfate proteoglycans are ubiquitous components of the extracellular matrix and play an important role in tissue homeostasis and signaling (PubMed:10639137, PubMed:11391482, PubMed:22660413, PubMed:9620772).
  Evidence for the pathway: experimental (PMID:10639137, PMID:11391482, PMID:22660413, PMID:9620772)
Member: Exostosin-2, gene EXT2, UniProt Q93063, EC 2.4.1.224
  3-O-{[(1->4)-beta-D-GlcA-(1->4)-alpha-D-GlcNAc](n)-(1->4)-beta-D-GlcA-(1->3)-beta-D-Gal-(1->3)-beta-D-Gal-(1->4)-beta-D-Xyl}-L-seryl-[protein] + UDP-N-acetyl-alpha-D-glucosamine => 3-O-{alpha-D-GlcNAc-[(1->4)-beta-D-GlcA-(1->4)-alpha-D-GlcNAc](n)-(1->4)-beta-D-GlcA-(1->3)-beta-D-Gal-(1->3)-beta-D-Gal-(1->4)-beta-D-Xyl}-L-seryl-[protein] + UDP + H(+) [RHEA:16213] PMID:36402845, PMID:36593275
  Cofactors: Mn(2+)
  Location: Golgi apparatus membrane; Single-pass type II membrane protein. Golgi apparatus, cis-Golgi network membrane; Single-pass type II membrane protein. Endoplasmic reticulum membrane; Single-pass type II membrane protein. Secreted
  Function: Glycosyltransferase forming with EXT1 the heterodimeric heparan sulfate polymerase which catalyzes the elongation of the heparan sulfate glycan backbone (PubMed:22660413, PubMed:36402845, PubMed:36593275). Glycan backbone extension consists in the alternating transfer of (1->4)-beta-D-GlcA and (1->4)-alpha-D-GlcNAc residues from their respective UDP-sugar donors. Both EXT1 and EXT2 are required for the full activity of the polymerase since EXT1 bears the N-acetylglucosaminyl-proteoglycan 4-beta-glucuronosyltransferase activity within the complex while EXT2 carries the glucuronosyl-N-acetylglucosaminyl-proteoglycan 4-alpha-N-acetylglucosaminyltransferase activity (PubMed:36402845, PubMed:36593275). Heparan sulfate proteoglycans are ubiquitous components of the extracellular matrix and play an important role in tissue homeostasis and signaling (PubMed:19344451, PubMed:22660413).
  Evidence for the pathway: experimental (PMID:36402845, PMID:36593275)
Member: Exostosin-like 1, gene EXTL1, UniProt Q92935, EC 2.4.1.224
  3-O-{[(1->4)-beta-D-GlcA-(1->4)-alpha-D-GlcNAc](n)-(1->4)-beta-D-GlcA-(1->3)-beta-D-Gal-(1->3)-beta-D-Gal-(1->4)-beta-D-Xyl}-L-seryl-[protein] + UDP-N-acetyl-alpha-D-glucosamine = 3-O-{alpha-D-GlcNAc-[(1->4)-beta-D-GlcA-(1->4)-alpha-D-GlcNAc](n)-(1->4)-beta-D-GlcA-(1->3)-beta-D-Gal-(1->3)-beta-D-Gal-(1->4)-beta-D-Xyl}-L-seryl-[protein] + UDP + H(+) [RHEA:16213] PMID:11390981
  Location: Endoplasmic reticulum membrane; Single-pass type II membrane protein
  Evidence for the pathway: curator inference (PMID:11390981)
Member: Ribitol 5-phosphate transferase FKRP, gene FKRP, UniProt Q9H9S5, EC 2.7.8.-
  3-O-[Rib-ol-P-3-beta-D-GalNAc-(1->3)-beta-D-GlcNAc-(1->4)-(O-6-P-alpha-D-Man)]-Thr-[protein] + CDP-L-ribitol => 3-O-[Rib-ol-P-Rib-ol-P-3-beta-D-GalNAc-(1->3)-beta-D-GlcNAc-(1->4)-(O-6-P-alpha-D-Man)]-Thr-[protein] + CMP + H(+) [RHEA:39867] PMID:26923585, PMID:29477842, PMID:31949166
  Cofactors: Mg(2+)
  Location: Golgi apparatus membrane; Single-pass type II membrane protein. Secreted. Cell membrane, sarcolemma. Rough endoplasmic reticulum. Cytoplasm
  Evidence for the pathway: experimental (PMID:25279699, PMID:26923585, PMID:27194101, PMID:31949166)
Member: Ribitol-5-phosphate transferase FKTN, gene FKTN, UniProt O75072, EC 2.7.8.-
  3-O-[beta-D-GalNAc-(1->3)-beta-D-GlcNAc-(1->4)-(O-6-P-alpha-D-Man)]-Thr-[protein] + CDP-L-ribitol => 3-O-[Rib-ol-P-3-beta-D-GalNAc-(1->3)-beta-D-GlcNAc-(1->4)-(O-6-P-alpha-D-Man)]-Thr-[protein] + CMP + H(+) [RHEA:36551] PMID:26923585, PMID:29477842
  Location: Golgi apparatus membrane; Single-pass type II membrane protein. Cytoplasm. Nucleus
  Evidence for the pathway: experimental (PMID:25279699, PMID:26923585, PMID:27194101, PMID:29477842)
Member: Galactoside alpha-(1,2)-fucosyltransferase 1, gene FUT1, UniProt P19526, EC 2.4.1.69, 2.4.1.344
  a beta-D-galactosyl-(1->4)-N-acetyl-beta-D-glucosaminyl derivative + GDP-beta-L-fucose = an alpha-L-Fuc-(1->2)-beta-D-Gal-(1->4)-beta-D-GlcNAc derivative + GDP + H(+) [RHEA:50668] PMID:2118655
  a ganglioside GA1 + GDP-beta-L-fucose => a ganglioside Fuc-GA1 + GDP + H(+) [RHEA:48320]
  a beta-D-Gal-(1->3)-beta-D-GlcNAc-(1->3)-beta-D-Gal-(1->4)-beta-D-Glc-(1<->1')-Cer(d18:1(4E)) + GDP-beta-L-fucose => alpha-L-fucosyl-(1->2)- beta-D-galactosyl-(1->3)-N-acetyl-beta-D-glucosaminyl-(1->3)-beta-D-galactosyl-(1->4)-beta-D-glucosyl-(1<->1')-N-acylsphing-4-enine + GDP + H(+) [RHEA:32175]
  a neolactoside nLc4Cer(d18:1(4E)) + GDP-beta-L-fucose => a neolactoside IV(2)-alpha-Fuc-nLc4Cer(d18:1(4E)) + GDP + H(+) [RHEA:48304]
  a ganglioside GM1 + GDP-beta-L-fucose => a ganglioside Fuc-GM1 + GDP + H(+) [RHEA:48292]
  beta-D-galactosyl-(1->3)-N-acetyl-D-galactosamine + GDP-beta-L-fucose => alpha-L-fucosyl-(1->2)-beta-D-galactosyl-(1->3)-N-acetyl-D-galactosamine + GDP + H(+) [RHEA:62964]
  Location: Golgi apparatus, Golgi stack membrane; Single-pass type II membrane protein
  Function: Catalyzes the transfer of L-fucose, from a guanosine diphosphate-beta-L-fucose, to the terminal galactose residue of glycoconjugates through an alpha(1,2) linkage leading to H antigen synthesis that is an intermediate substrate in the synthesis of ABO blood group antigens (PubMed:2118655). H antigen is essential for maturation of the glomerular layer of the main olfactory bulb, in cell migration and early cell-cell contacts during tumor associated angiogenesis (PubMed:18205178). Preferentially fucosylates soluble lactose and to a lesser extent fucosylates glycolipids gangliosides GA1 and GM1a (By similarity).
  Evidence for the pathway: experimental (PMID:2118655)
Member: Galactoside alpha-(1,2)-fucosyltransferase 2, gene FUT2, UniProt Q10981, EC 2.4.1.69, 2.4.1.344
  a beta-D-galactosyl-(1->3)-N-acetyl-beta-D-glucosaminyl derivative + GDP-beta-L-fucose => an alpha-L-Fuc-(1->2)-beta-D-Gal-(1->3)-beta-D-GlcNAc derivative + GDP + H(+) [RHEA:50664] PMID:7876235
  a beta-D-galactosyl-(1->4)-N-acetyl-beta-D-glucosaminyl derivative + GDP-beta-L-fucose => an alpha-L-Fuc-(1->2)-beta-D-Gal-(1->4)-beta-D-GlcNAc derivative + GDP + H(+) [RHEA:50668] PMID:7876235
  a neolactoside nLc4Cer + GDP-beta-L-fucose => a neolactoside IV(2)-alpha-Fuc-nLc4Cer + GDP + H(+) [RHEA:48800]
  a neolactoside nLc4Cer(d18:1(4E)) + GDP-beta-L-fucose => a neolactoside IV(2)-alpha-Fuc-nLc4Cer(d18:1(4E)) + GDP + H(+) [RHEA:48304]
  a ganglioside GM1 + GDP-beta-L-fucose => a ganglioside Fuc-GM1 + GDP + H(+) [RHEA:48292]
  a ganglioside GA1 + GDP-beta-L-fucose => a ganglioside Fuc-GA1 + GDP + H(+) [RHEA:48320]
  Lc4Cer + GDP-beta-L-fucose => alpha-L-fucosyl-(1->2)-beta-D-galactosyl-(1->3)-N-acetyl-beta-D-glucosaminyl-(1->3)-beta-D-galactosyl-(1->4)-beta-D-glucosyl-(1<->1')-ceramide + GDP + H(+) [RHEA:48792]
  a beta-D-Gal-(1->3)-beta-D-GlcNAc-(1->3)-beta-D-Gal-(1->4)-beta-D-Glc-(1<->1')-Cer(d18:1(4E)) + GDP-beta-L-fucose => alpha-L-fucosyl-(1->2)- beta-D-galactosyl-(1->3)-N-acetyl-beta-D-glucosaminyl-(1->3)-beta-D-galactosyl-(1->4)-beta-D-glucosyl-(1<->1')-N-acylsphing-4-enine + GDP + H(+) [RHEA:32175]
  a ganglioside GD1b + GDP-beta-L-fucose => a ganglioside Fuc-GD1b + GDP + H(+) [RHEA:48324]
  a ganglioside GM1 (d18:1(4E)) + GDP-beta-L-fucose => a ganglioside Fuc-GM1 (d18:1(4E)) + GDP + H(+) [RHEA:42040]
  a globoside GalGb4Cer (d18:1(4E)) + GDP-beta-L-fucose => a globoside Globo-H (d18:1(4E)) + GDP + H(+) [RHEA:42044]
  a lactoside III(4)-a-Fuc-Lc4Cer + GDP-beta-L-fucose => a lactoside IV(2),III(4)-a-[Fuc]2-Lc4Cer + GDP + H(+) [RHEA:62616]
  beta-D-galactosyl-(1->3)-N-acetyl-D-galactosamine + GDP-beta-L-fucose => alpha-L-fucosyl-(1->2)-beta-D-galactosyl-(1->3)-N-acetyl-D-galactosamine + GDP + H(+) [RHEA:62964]
  Location: Golgi apparatus, Golgi stack membrane; Single-pass type II membrane protein
  Evidence for the pathway: experimental (PMID:7876235)
Member: 3-galactosyl-N-acetylglucosaminide 4-alpha-L-fucosyltransferase FUT3, gene FUT3, UniProt P21217, EC 2.4.1.65, 2.4.1.152, 2.4.1.-
  a beta-D-galactosyl-(1->3)-N-acetyl-beta-D-glucosaminyl derivative + GDP-beta-L-fucose => a beta-D-galactosyl-(1->3)-[alpha-L-fucosyl-(1->4)]-N-acetyl-beta-D-glucosaminyl derivative + GDP + H(+) [RHEA:23628] PMID:1977660, PMID:7721776
  an N-acetyl-alpha-neuraminyl-(2->3)-beta-D-galactosyl-(1->4)-N-acetyl-beta-D-glucosaminyl derivative + GDP-beta-L-fucose => an alpha-Neu5Ac-(2->3)-beta-D-Gal-(1->4)-[alpha-L-Fuc-(1->3)]-beta-D-GlcNAc derivative + GDP + H(+) [RHEA:56076] PMID:29593094
  a beta-D-galactosyl-(1->4)-N-acetyl-beta-D-glucosaminyl derivative + GDP-beta-L-fucose => a beta-D-galactosyl-(1->4)-[alpha-L-fucosyl-(1->3)]-N-acetyl-beta-D-glucosaminyl derivative + GDP + H(+) [RHEA:14257] PMID:29593094
  an alpha-Neu5Ac-(2->3)-beta-D-Gal-(1->4)-beta-D-GlcNAc-(1->3)-beta-D-Gal-(1->4)-[alpha-L-Fuc-(1->3)]-beta-D-GlcNAc derivative + GDP-beta-L-fucose => an alpha-Neu5Ac-(2->3)-beta-D-Gal-(1->4)-[alpha-L-Fuc-(1->3)]-beta-D-GlcNAc-(1->3)-beta-D-Gal-(1->4)-[alpha-L-Fuc-(1->3)]-beta-D-GlcNAc derivative + GDP + H(+) [RHEA:52864] PMID:29593094
  Lc4Cer + GDP-beta-L-fucose => a lactoside III(4)-a-Fuc-Lc4Cer + GDP + H(+) [RHEA:48824] PMID:7721776
  a beta-D-Gal-(1->3)-beta-D-GlcNAc-(1->3)-beta-D-Gal-(1->4)-beta-D-Glc-(1<->1')-Cer(d18:1(4E)) + GDP-beta-L-fucose => a III(4)-a-Fuc-Lc4Cer(d18:1(4E)) + GDP + H(+) [RHEA:48328] PMID:7721776
  N-acetyl-alpha-neuraminosyl-(2->3)-beta-D-galactosyl-(1->3)-[N-acetyl-alpha-neuraminosyl-(2->6)]-N-acetyl-beta-D-glucosaminyl-(1->3)-beta-D-galactosyl-(1->4)-beta-D-glucosyl-(1<->1')-N-acyl-sphing-4-enine + GDP-beta-L-fucose => N-acetyl-alpha-neuraminosyl-(2->3)-beta-D-galactosyl-(1->3)-alpha-L-fucosyl-(1->4)-[N-acetyl-alpha-neuraminosyl-(2->6)-N-acetyl-beta-D-glucosaminyl-(1->3)]-beta-D-galactosyl-(1->4)-beta-D-glucosyl-(1<->1')-N-acyl-sphing-4-enine + GDP + H(+) [RHEA:47892] PMID:12668675
  N-acetyl-alpha-neuraminosyl-(2->3)-beta-D-galactosyl-(1->3)-N-acetyl-beta-D-glucosaminyl-(1->3)-beta-D-galactosyl-(1->4)-beta-D-glucosyl-(1<->1')-N-acyl-sphing-4-enine + GDP-beta-L-fucose => N-acetyl-alpha-neuraminosyl-(2->3)-beta-D-galactosyl-(1->3)-alpha-L-fucosyl-(1->4)-[N-acetyl-beta-D-glucosaminyl-(1->3)]-beta-D-galactosyl-(1->4)-beta-D-glucosyl-(1<->1')-N-acyl-sphing-4-enine + GDP + H(+) [RHEA:47888] PMID:12668675
  beta-D-galactosyl-(1->3)-N-acetyl-D-glucosamine + GDP-beta-L-fucose => beta-D-galactosyl-(1->3)-[alpha-L-fucosyl-(1->4)]-N-acetyl-D-glucosamine + GDP + H(+) [RHEA:62844] PMID:1977660, PMID:7721776
  alpha-L-Fuc-(1->2)-beta-D-Gal-(1->3)-D-GlcNAc + GDP-beta-L-fucose => alpha-L-Fuc-(1->2)-beta-D-Gal-(1->3)-[alpha-L-Fuc-(1->4)]-D-GlcNAc + GDP + H(+) [RHEA:62896] PMID:1977660
  alpha-L-Fuc-(1->2)-beta-D-Gal-(1->4)-D-GlcNAc + GDP-beta-L-fucose => alpha-L-Fuc-(1->2)-beta-D-Gal-(1->4)-[alpha-L-Fuc-(1->3)]-D-GlcNAc + GDP + H(+) [RHEA:62900] PMID:1977660
  beta-D-galactosyl-(1->4)-N-acetyl-D-glucosamine + GDP-beta-L-fucose => beta-D-galactosyl-(1->4)-[alpha-L-fucosyl-(1->3)]-N-acetyl-D-glucosamine + GDP + H(+) [RHEA:62824] PMID:1977660
  lactose + GDP-beta-L-fucose => beta-D-galactosyl-(1->4)-[alpha-L-fucosyl-(1->3)]-D-glucose + GDP + H(+) [RHEA:62888] PMID:1977660
  an alpha-Neu5Ac-(2->3)-beta-D-Gal-(1->3)-D-GlcNAc derivative + GDP-beta-L-fucose => an alpha-Neu5Ac-(2->3)-beta-D-Gal-(1->3)-[alpha-L-Fuc-(1->4)]-beta-D-GlcNAc derivative + GDP + H(+) [RHEA:62904] PMID:11058871
  Location: Golgi apparatus, Golgi stack membrane; Single-pass type II membrane protein
  Function: Catalyzes the transfer of L-fucose, from a guanosine diphosphate-beta-L-fucose, to both the subterminal N-acetyl glucosamine (GlcNAc) of type 1 chain (beta-D-Gal-(1->3)-beta-D-GlcNAc) glycolipids and oligosaccharides via an alpha(1,4) linkage, and the subterminal glucose (Glc) or GlcNAc of type 2 chain (beta-D-Gal-(1->4)-beta-D-GlcNAc) oligosaccharides via an alpha(1,3) linkage, independently of the presence of terminal alpha-L-fucosyl-(1,2) moieties on the terminal galactose of these acceptors (PubMed:11058871, PubMed:12668675, PubMed:1977660). Through its catalytic activity, participates in the synthesis of antigens of the Lewis blood group system, i.e. Lewis a (Le(a)), lewis b (Le(b)), Lewis x/SSEA-1 (Le(x)) and lewis y (Le(y)) antigens (PubMed:11058871, PubMed:12668675, PubMed:1977660). Also catalyzes the transfer of L-fucose to subterminal GlcNAc of sialyl- and disialyl-lactotetraosylceramide to produce sialyl Lewis a (sLe(a)) and disialyl Lewis a via an alpha(1,4) linkage and therefore may regulate cell surface sLe(a) expression and consequently regulates adhesive properties to E-selectin, cell proliferation and migration (PubMed:11058871, PubMed:12668675, PubMed:27453266). Catalyzes the transfer of an L-fucose to 3'-sialyl-N-acetyllactosamine by an alpha(1,3) linkage, which allows the formation of sialyl-Lewis x structure and therefore may regulate the sialyl-Lewis x surface antigen expression and consequently adhesive properties to E-selectin (PubMed:11058871, PubMed:29593094). Prefers type 1 chain over type 2 acceptors (PubMed:7721776). Type 1 tetrasaccharide is a better acceptor than type 1 disaccharide suggesting that a beta anomeric configuration of GlcNAc in the substrate is preferred (PubMed:7721776). Lewis-positive (Le(+)) individuals have an active enzyme while Lewis-negative (Le(-)) individuals have an inactive enzyme (PubMed:1977660).
  Evidence for the pathway: experimental (PMID:1977660, PMID:29593094)
Member: 4-galactosyl-N-acetylglucosaminide 3-alpha-L-fucosyltransferase FUT5, gene FUT5, UniProt Q11128, EC 2.4.1.152, 2.4.1.65
  a beta-D-galactosyl-(1->3)-N-acetyl-beta-D-glucosaminyl derivative + GDP-beta-L-fucose => a beta-D-galactosyl-(1->3)-[alpha-L-fucosyl-(1->4)]-N-acetyl-beta-D-glucosaminyl derivative + GDP + H(+) [RHEA:23628] PMID:7721776
  an N-acetyl-alpha-neuraminyl-(2->3)-beta-D-galactosyl-(1->4)-N-acetyl-beta-D-glucosaminyl derivative + GDP-beta-L-fucose => an alpha-Neu5Ac-(2->3)-beta-D-Gal-(1->4)-[alpha-L-Fuc-(1->3)]-beta-D-GlcNAc derivative + GDP + H(+) [RHEA:56076] PMID:29593094
  an alpha-Neu5Ac-(2->3)-beta-D-Gal-(1->4)-beta-D-GlcNAc-(1->3)-beta-D-Gal-(1->4)-[alpha-L-Fuc-(1->3)]-beta-D-GlcNAc derivative + GDP-beta-L-fucose => an alpha-Neu5Ac-(2->3)-beta-D-Gal-(1->4)-[alpha-L-Fuc-(1->3)]-beta-D-GlcNAc-(1->3)-beta-D-Gal-(1->4)-[alpha-L-Fuc-(1->3)]-beta-D-GlcNAc derivative + GDP + H(+) [RHEA:52864] PMID:29593094
  a beta-D-galactosyl-(1->4)-N-acetyl-beta-D-glucosaminyl derivative + GDP-beta-L-fucose => a beta-D-galactosyl-(1->4)-[alpha-L-fucosyl-(1->3)]-N-acetyl-beta-D-glucosaminyl derivative + GDP + H(+) [RHEA:14257] PMID:29593094, PMID:7721776
  a neolactoside nLc4Cer + GDP-beta-L-fucose => a neolactoside III(3)-alpha-Fuc-nLc4Cer + GDP + H(+) [RHEA:48376] PMID:7721776, PMID:9737988
  a neolactoside nLc6Cer + GDP-beta-L-fucose => beta-D-galactosyl-(1->4)-N-acetyl-beta-D-glucosaminyl-(1->3)-beta-D-galactosyl-(1->4)-[alpha-L-fucosyl-(1->3)]-N-acetyl-beta-D-glucosaminyl-(1->3)-beta-D-galactosyl-(1->4)-beta-D-glucosyl-(1<->1')-ceramide + GDP + H(+) [RHEA:48364] PMID:17604274, PMID:7721776
  a neolactoside nLc6Cer(d18:1(4E)) + GDP-beta-L-fucose => a neolactoside III(3)-alpha-Fuc-nLc6Cer(d18:1(4E)) + GDP + H(+) [RHEA:48336] PMID:7721776
  a neolactoside nLc4Cer(d18:1(4E)) + GDP-beta-L-fucose => a neolactoside III(3)-alpha-Fuc-nLc4Cer(d18:1(4E)) + GDP + H(+) [RHEA:48332] PMID:7721776
  a neolactoside VI(3)-alpha-NeuNAc-nLc6Cer + GDP-beta-L-fucose => a neolactoside VI(3)-alpha-NeuAc,III(3)-alphaFuc-nLc6Cer + GDP + H(+) [RHEA:48352] PMID:17604274, PMID:7721776
  beta-D-galactosyl-(1->4)-N-acetyl-D-glucosamine + GDP-beta-L-fucose => beta-D-galactosyl-(1->4)-[alpha-L-fucosyl-(1->3)]-N-acetyl-D-glucosamine + GDP + H(+) [RHEA:62824] PMID:1740457, PMID:7721776, PMID:9737988, PMID:9737989
  N-acetyl-alpha-neuraminosyl-(2->3)-beta-D-galactosyl-(1->4)-N-acetyl-beta-D-glucosamine + GDP-beta-L-fucose => N-acetyl-alpha-neuraminosyl-(2->3)-beta-D-galactosyl-(1->4)-[alpha-L-fucosyl-(1->3)]-N-acetyl-beta-D-glucosamine + GDP + H(+) [RHEA:62836] PMID:1740457, PMID:7721776, PMID:9737989
  alpha-L-Fuc-(1->2)-beta-D-Gal-(1->4)-D-GlcNAc + GDP-beta-L-fucose = alpha-L-Fuc-(1->2)-beta-D-Gal-(1->4)-[alpha-L-Fuc-(1->3)]-D-GlcNAc + GDP + H(+) [RHEA:62900] PMID:9737989
  an alpha-Neu5Ac-(2->3)-beta-D-Gal-(1->3)-D-GlcNAc derivative + GDP-beta-L-fucose => an alpha-Neu5Ac-(2->3)-beta-D-Gal-(1->3)-[alpha-L-Fuc-(1->4)]-beta-D-GlcNAc derivative + GDP + H(+) [RHEA:62904] PMID:7721776
  Location: Golgi apparatus, Golgi stack membrane; Single-pass type II membrane protein
  Function: Catalyzes preferentially the transfer of L-fucose, from a guanosine diphosphate-beta-L-fucose, to the N-acetyl-beta-D-glucosamine (GlcNAc) of an N-acetyllactosamine unit (type 2 chain) of an oligosaccharide, or a glycoprotein- and a glycolipid-linked N-acetyllactosamine unit via an alpha (1,3) linkage and participates in the surface expression of VIM-2, Lewis X/SSEA-1 and sialyl Lewis X antigens (PubMed:14718375, PubMed:1740457, PubMed:17604274, PubMed:29593094, PubMed:7721776, PubMed:9737988, PubMed:9737989). Preferentially transfers fucose to the GlcNAc of an internal N-acetyllactosamine unit of a poly-N-acetyllactosamine chain acceptor substrate (PubMed:17604274, PubMed:7721776). Also catalyzes to a lesser extend the transfer of L-fucose to the GlcNAc of a type 1 (beta-D-galactosyl-(1->3)-N-acetyl-beta-D-glucosaminyl) or H-type 1 (alpha-L-Fuc-(1->2)-beta-D-Gal-(1->3)-D-GlcNAc) chain oligosaccharide via an alpha (1,4) linkage (PubMed:14718375, PubMed:1740457, PubMed:17604274, PubMed:7721776, PubMed:9737988). Preferentially catalyzes sialylated type 2 oligosaccharide acceptors over neutral type 2 or H type 2 (alpha-L-Fuc-(1->2)-beta-D-Gal-(1->4)-D-GlcNAc) oligosaccharide acceptors (PubMed:1740457, PubMed:9737989). Lactose-based structures are also acceptor substrates (PubMed:1740457, PubMed:7721776).
  Evidence for the pathway: experimental (PMID:29593094, PMID:7721776)
Member: 4-galactosyl-N-acetylglucosaminide 3-alpha-L-fucosyltransferase FUT6, gene FUT6, UniProt P51993, EC 2.4.1.152
  a beta-D-galactosyl-(1->4)-N-acetyl-beta-D-glucosaminyl derivative + GDP-beta-L-fucose => a beta-D-galactosyl-(1->4)-[alpha-L-fucosyl-(1->3)]-N-acetyl-beta-D-glucosaminyl derivative + GDP + H(+) [RHEA:14257] PMID:17604274, PMID:29593094, PMID:9363434
  an N-acetyl-alpha-neuraminyl-(2->3)-beta-D-galactosyl-(1->4)-N-acetyl-beta-D-glucosaminyl derivative + GDP-beta-L-fucose => an alpha-Neu5Ac-(2->3)-beta-D-Gal-(1->4)-[alpha-L-Fuc-(1->3)]-beta-D-GlcNAc derivative + GDP + H(+) [RHEA:56076] PMID:29593094
  an alpha-Neu5Ac-(2->3)-beta-D-Gal-(1->4)-beta-D-GlcNAc-(1->3)-beta-D-Gal-(1->4)-[alpha-L-Fuc-(1->3)]-beta-D-GlcNAc derivative + GDP-beta-L-fucose => an alpha-Neu5Ac-(2->3)-beta-D-Gal-(1->4)-[alpha-L-Fuc-(1->3)]-beta-D-GlcNAc-(1->3)-beta-D-Gal-(1->4)-[alpha-L-Fuc-(1->3)]-beta-D-GlcNAc derivative + GDP + H(+) [RHEA:52864] PMID:29593094
  a neolactoside nLc6Cer + GDP-beta-L-fucose => beta-D-Gal-(1->4)-[alpha-L-Fuc-(1->3)]-beta-D-GlcNAc-(1->3)-beta-D-Gal-(1->4)-beta-D-GlcNAc-(1->3)-beta-D-Gal-(1->4)-beta-D-Glc-(1<->1')-Cer + GDP + H(+) [RHEA:48368] PMID:17604274
  a neolactoside nLc6Cer + GDP-beta-L-fucose => beta-D-galactosyl-(1->4)-N-acetyl-beta-D-glucosaminyl-(1->3)-beta-D-galactosyl-(1->4)-[alpha-L-fucosyl-(1->3)]-N-acetyl-beta-D-glucosaminyl-(1->3)-beta-D-galactosyl-(1->4)-beta-D-glucosyl-(1<->1')-ceramide + GDP + H(+) [RHEA:48364] PMID:17604274
  a neolactoside VI(3)-alpha-NeuNAc-nLc6Cer + GDP-beta-L-fucose => a neolactoside VI(3)-alpha-NeuAc,V(3)-alphaFuc-nLc6Cer + GDP + H(+) [RHEA:48356] PMID:17604274
  beta-D-galactosyl-(1->4)-N-acetyl-D-glucosamine + GDP-beta-L-fucose => beta-D-galactosyl-(1->4)-[alpha-L-fucosyl-(1->3)]-N-acetyl-D-glucosamine + GDP + H(+) [RHEA:62824] PMID:10728707, PMID:1339443, PMID:1520296, PMID:7650030, PMID:9363434, PMID:9451035
  N-acetyl-alpha-neuraminosyl-(2->3)-beta-D-galactosyl-(1->4)-N-acetyl-beta-D-glucosamine + GDP-beta-L-fucose => N-acetyl-alpha-neuraminosyl-(2->3)-beta-D-galactosyl-(1->4)-[alpha-L-fucosyl-(1->3)]-N-acetyl-beta-D-glucosamine + GDP + H(+) [RHEA:62836] PMID:10728707, PMID:1339443, PMID:1520296, PMID:7650030, PMID:9363434, PMID:9451035
  lactose + GDP-beta-L-fucose => beta-D-galactosyl-(1->4)-[alpha-L-fucosyl-(1->3)]-D-glucose + GDP + H(+) [RHEA:62888] PMID:1520296
  alpha-L-Fuc-(1->2)-beta-D-Gal-(1->4)-D-Glc + GDP-beta-L-fucose => alpha-L-Fuc-(1->2)-beta-D-Gal-(1->4)-[alpha-L-Fuc-(1->3)]-D-Glc + GDP + H(+) [RHEA:64016] PMID:1520296
  a beta-D-galactosyl-(1->4)-N-acetyl-beta-D-6-sulfooxy-glucosaminyl derivative + GDP-beta-L-fucose = a beta-D-galactosyl-(1->4)-[alpha-L-fucosyl-(1->3)]-N-acetyl-beta-D-6-sulfooxy-glucosaminyl derivative + GDP + H(+) [RHEA:64032] PMID:10728707
  Location: Golgi apparatus, Golgi stack membrane; Single-pass type II membrane protein. Golgi apparatus. Secreted
  Function: [Isoform 1]: Catalyzes the transfer of L-fucose, from a guanosine diphosphate-beta-L-fucose, to the N-acetyl glucosamine (GlcNAc) of a distal alpha2,3 sialylated lactosamine unit of a glycoprotein- or a glycolipid-linked sialopolylactosamines chain or of a distal or internal lactosamine unit of a neutral glycoprotein- or a glycolipid-linked polylactosamines chain through an alpha-1,3 glycosidic linkage and participates in surface expression of the sialyl Lewis X (sLe(x)), Lewis X (Le(x)) and non sialylated VIM2 determinants (PubMed:10728707, PubMed:1339443, PubMed:1520296, PubMed:17604274, PubMed:29593094, PubMed:7650030, PubMed:9363434, PubMed:9451035). Moreover transfers fucose to H-type 2 (Fucalpha1-2Galbeta1-4GlcNAc) chain acceptor substrates and participates in difucosylated sialyl Lewis x determinants (PubMed:1339443, PubMed:17604274). Also fucosylates a polylactosamine substrate having a 6 sulfate modification at the GlcNAc moiety and gives rise to sialyl and non-sialyl 6-sulfo lewis X (PubMed:10728707). Does not have activity towards type 1 ((Galbeta1-3GlcNAc)) and H-type 1 chain (Fucalpha1-2Galbeta1-3GlcNAc) acceptors substrates (PubMed:1339443, PubMed:17604274, PubMed:9363434).
  Function: [Isoform 2]: Does not have alpha(1,3)-fucosyltransferase activity.
  Evidence for the pathway: experimental (PMID:29593094, PMID:9363434)
Member: Alpha-(1,3)-fucosyltransferase 7, gene FUT7, UniProt Q11130, EC 2.4.1.-
  an N-acetyl-alpha-neuraminyl-(2->3)-beta-D-galactosyl-(1->4)-N-acetyl-beta-D-glucosaminyl derivative + GDP-beta-L-fucose => an alpha-Neu5Ac-(2->3)-beta-D-Gal-(1->4)-[alpha-L-Fuc-(1->3)]-beta-D-GlcNAc derivative + GDP + H(+) [RHEA:56076] PMID:11404359, PMID:15632313, PMID:15926890, PMID:29593094, PMID:8207002, PMID:8666674, PMID:8752218, PMID:9299472, PMID:9461592, PMID:9499379
  a neolactoside IV(3)-alpha-NeuAc-nLc4Cer + GDP-beta-L-fucose => a neolactoside IV(3)-alpha-NeuNAc,III(3)-alpha-Fuc-nLc4Cer + GDP + H(+) [RHEA:48392] PMID:9299472
  a neolactoside VI(3)-alpha-NeuNAc-nLc6Cer + GDP-beta-L-fucose => a neolactoside VI(3)-alpha-NeuAc,V(3)-alphaFuc-nLc6Cer + GDP + H(+) [RHEA:48356] PMID:9299472
  an alpha-Neu5Ac-(2->3)-beta-D-Gal-(1->4)-beta-D-GlcNAc-(1->3)-beta-D-Gal-(1->4)-[alpha-L-Fuc-(1->3)]-beta-D-GlcNAc derivative + GDP-beta-L-fucose => an alpha-Neu5Ac-(2->3)-beta-D-Gal-(1->4)-[alpha-L-Fuc-(1->3)]-beta-D-GlcNAc-(1->3)-beta-D-Gal-(1->4)-[alpha-L-Fuc-(1->3)]-beta-D-GlcNAc derivative + GDP + H(+) [RHEA:52864] PMID:29593094, PMID:9499379
  an alpha-Neu5Ac-(2->3)-beta-D-Gal-(1->4)-beta-D-GlcNAc6S derivative + GDP-beta-L-fucose => an alpha-Neu5Ac-(2->3)-beta-D-Gal-(1->4)-[alpha-L-Fuc-(1->3)]-beta-D-GlcNAc6S derivative + GDP + H(+) [RHEA:62004] PMID:8752218
  alpha-Neu5Ac-(2->3)-beta-D-Gal-(1->4)-beta-D-GlcNAc-(1->3)-beta-D-Gal-(1->4)-D-Glc + GDP-beta-L-fucose => alpha-Neu5Ac-(2->3)-beta-D-Gal-(1->4)-[alpha-L-Fuc-(1->3)]-beta-D-GlcNAc-(1->3)-beta-D-Gal-(1->4)-D-Glc + GDP + H(+) [RHEA:62008] PMID:9405391
  alpha-Neu5Ac-(2->3)-beta-D-Gal-(1->4)-beta-D-GlcNAc-(1->3)-beta-D-Gal-(1->4)-[alpha-L-Fuc-(1->3)]-beta-D-GlcNAc-(1->3)-beta-D-Gal-(1->4)-beta-D-GlcNAc + GDP-beta-L-fucose => alpha-Neu5Ac-(2->3)-beta-D-Gal-(1->4)-[alpha-L-Fuc-(1->3)]-beta-D-GlcNAc-(1->3)-beta-D-Gal-(1->4)-[alpha-L-Fuc-(1->3)]-beta-D-GlcNAc-(1->3)-beta-D-Gal-(1->4)-beta-D-GlcNAc + GDP + H(+) [RHEA:62060] PMID:9473504
  alpha-Neu5Ac-(2->3)-beta-D-Gal-(1->4)-beta-D-GlcNAc-(1->3)-beta-D-Gal-(1->4)-beta-D-GlcNAc-(1->3)-beta-D-Gal-(1->4)-beta-D-GlcNAc + GDP-beta-L-fucose => alpha-Neu5Ac-(2->3)-beta-D-Gal-(1->4)-[alpha-L-Fuc-(1->3)]-beta-D-GlcNAc-(1->3)-beta-D-Gal-(1->4)-beta-D-GlcNAc-(1->3)-beta-D-Gal-(1->4)-beta-D-GlcNAc + GDP + H(+) [RHEA:62056] PMID:9461592, PMID:9473504
  Regulation: Inhibited by NaCl (Probable). Inhibited by GDP in a concentration dependent manner, with an IC(50) value of 93 uM (PubMed:15632313, PubMed:9405391). Also inhibited by GMP and GTP (PubMed:9405391). Inhibited by N-ethylmaleimide (Probable). Activated by poly(ethylene glycol) by enhancing the thermal stability of FUT7 (PubMed:9405391). Activated by Mn2+, Ca2+, and Mg2+ (PubMed:9405391). Both panosialin A and B inhibit activity with IC(50) values of 4.8 and 5.3 ug/ml, respectively (PubMed:10386892). Inhibited by gallic acid (GA) and (-)-epigallocatechin gallate (EGCG) in a time-dependent and irreversible manner with IC(50) values of 60 and 700 nM, respectively (PubMed:15081893).
  Location: Golgi apparatus, Golgi stack membrane; Single-pass type II membrane protein
  Evidence for the pathway: curator inference (PMID:8207002)
Member: Alpha-(1,6)-fucosyltransferase, gene FUT8, UniProt Q9BYC5, EC 2.4.1.68
  N(4)-{beta-D-GlcNAc-(1->2)-alpha-D-Man-(1->3)-[beta-D-GlcNAc-(1->2)-alpha-D-Man-(1->6)]-beta-D-Man-(1->4)-beta-D-GlcNAc-(1->4)-beta-D-GlcNAc}-L-asparaginyl-[protein] + GDP-beta-L-fucose => an N(4)-{beta-D-GlcNAc-(1->2)-alpha-D-Man-(1->3)-[beta-D-GlcNAc-(1->2)-alpha-D-Man-(1->6)]-beta-D-Man-(1->4)-beta-D-GlcNAc-(1->4)-[alpha-L-Fuc-(1->6)]-beta-D-GlcNAc}-L-asparaginyl-[protein] + GDP + H(+) [RHEA:12985] PMID:17172260, PMID:36280670
  an N(4)-{beta-D-GlcNAc-(1->2)-alpha-D-Man-(1->3)-[alpha-D-Man-(1->6)]-beta-D-Man-(1->4)-beta-D-GlcNAc-(1->4)-beta-D-GlcNAc}-L-asparaginyl-[protein] + GDP-beta-L-fucose => an N(4)-{beta-D-GlcNAc-(1->2)-alpha-D-Man-(1->3)-[alpha-D-Man-(1->6)]-beta-D-Man-(1->4)-beta-D-GlcNAc-(1->4)-[alpha-L-Fuc-(1->6)]-beta-D-GlcNAc}-L-asparaginyl-[protein] + GDP + H(+) [RHEA:84135] PMID:36280670
  Location: Golgi apparatus, Golgi stack membrane; Single-pass type II membrane protein
  Function: Catalyzes the addition of fucose in alpha 1-6 linkage to the first GlcNAc residue, next to the peptide chains in N-glycans (PubMed:17172260, PubMed:29304374, PubMed:36280670, PubMed:9133635). Fucosylates the reducing GlcNAc residue in complex-type N-glycans attached on the fragment crystallizable (Fc) of IgGs. Fully converts Fc glycoforms containing one or two terminal GlcNAc moieties (G0-GlcNAc and G0) (PubMed:36280670).
  Evidence for the pathway: experimental (PMID:36280670)
Member: 4-galactosyl-N-acetylglucosaminide 3-alpha-L-fucosyltransferase 9, gene FUT9, UniProt Q9Y231, EC 2.4.1.152
  a beta-D-galactosyl-(1->4)-N-acetyl-beta-D-glucosaminyl derivative + GDP-beta-L-fucose => a beta-D-galactosyl-(1->4)-[alpha-L-fucosyl-(1->3)]-N-acetyl-beta-D-glucosaminyl derivative + GDP + H(+) [RHEA:14257] PMID:10622713, PMID:11278338, PMID:12107078, PMID:18395013, PMID:23192350, PMID:23263199, PMID:29593094, PMID:37202521
  an alpha-Neu5Ac-(2->3)-beta-D-Gal-(1->4)-beta-D-GlcNAc-(1->3)-beta-D-Gal-(1->4)-beta-D-GlcNAc derivative + GDP-beta-L-fucose => an alpha-Neu5Ac-(2->3)-beta-D-Gal-(1->4)-beta-D-GlcNAc-(1->3)-beta-D-Gal-(1->4)-[alpha-L-Fuc-(1->3)]-beta-D-GlcNAc derivative + GDP + H(+) [RHEA:68044] PMID:11278338
  alpha-N-glycoloylneuraminosyl-(2->3)-beta-D-galactosyl-(1->4)-N-acetyl-beta-D-glucosaminyl-(1->3)-beta-D-galactosyl-(1->4)-N-acetyl-beta-D-glucosaminyl-(1->3)-beta-D-galactosyl-(1->4)-beta-D-glucosyl-(1<->1')-ceramide + GDP-beta-L-fucose => alpha-N-glycoloylneuraminosyl-(2->3)-beta-D-galactosyl-(1->4)-N-acetyl-beta-D-glucosaminyl-(1->3)-beta-D-galactosyl-(1->4)-[alpha-L-fucosyl-(1->3)]-N-acetyl-beta-D-glucosaminyl-(1->3)-beta-D-galactosyl-(1->4)-beta-D-glucosyl-(1<->1')-ceramide + GDP + H(+) [RHEA:48388]
  alpha-D-galactosyl-(1->3)-beta-D-galactosyl-(1->4)-N-acetyl-beta-D-glucosaminyl-(1->3)-beta-D-galactosyl-(1->4)-beta-D-glucosyl-(1<->1')-ceramide + GDP-beta-L-fucose => a neolactoside IV(3)-alpha-Gal,III(3)-alpha-Fuc-nLc4Cer + GDP + H(+) [RHEA:48380]
  a neolactoside nLc4Cer + GDP-beta-L-fucose => a neolactoside III(3)-alpha-Fuc-nLc4Cer + GDP + H(+) [RHEA:48376]
  an N-acetyl-alpha-neuraminyl-(2->3)-beta-D-galactosyl-(1->4)-N-acetyl-beta-D-glucosaminyl derivative + GDP-beta-L-fucose => an alpha-Neu5Ac-(2->3)-beta-D-Gal-(1->4)-[alpha-L-Fuc-(1->3)]-beta-D-GlcNAc derivative + GDP + H(+) [RHEA:56076] PMID:37202521
  beta-D-Gal-(1->4)-beta-D-GlcNAc-(1->3)-beta-D-Gal-(1->4)-D-Glc + GDP-beta-L-fucose => beta-D-Gal-(1->4)-[alpha-L-Fuc-(1->3)]-beta-D-GlcNAc-(1->3)-beta-D-Gal-(1->4)-D-Glc + GDP + H(+) [RHEA:77187] PMID:37202521
  an alpha-L-Fuc-(1->2)-beta-D-Gal-(1->4)-beta-D-GlcNAc derivative + GDP-beta-L-fucose => an alpha-L-Fuc-(1->2)-beta-D-Gal-(1->4)-[alpha-L-Fuc-(1->3)]-beta-D-GlcNAc derivative + GDP + H(+) [RHEA:77191] PMID:37202521
  Regulation: Activated by Mn2+.
  Location: Golgi apparatus, trans-Golgi network membrane; Single-pass type II membrane protein. Golgi apparatus membrane
  Evidence for the pathway: experimental (PMID:16282604, PMID:29593094)
Member: Polypeptide N-acetylgalactosaminyltransferase 1, gene GALNT1, UniProt Q10472, EC 2.4.1.41
  L-seryl-[protein] + UDP-N-acetyl-alpha-D-galactosamine => a 3-O-[N-acetyl-alpha-D-galactosaminyl]-L-seryl-[protein] + UDP + H(+) [RHEA:23956] PMID:8690719, PMID:9295285
  L-threonyl-[protein] + UDP-N-acetyl-alpha-D-galactosamine => a 3-O-[N-acetyl-alpha-D-galactosaminyl]-L-threonyl-[protein] + UDP + H(+) [RHEA:52424] PMID:8690719, PMID:9295285
  Cofactors: Mn(2+)
  Location: [Polypeptide N-acetylgalactosaminyltransferase 1]: Golgi apparatus, Golgi stack membrane; Single-pass type II membrane protein. [Polypeptide N-acetylgalactosaminyltransferase 1 soluble form]: Secreted
  Function: Catalyzes the initial reaction in O-linked oligosaccharide biosynthesis, the transfer of an N-acetyl-D-galactosamine residue to a serine or threonine residue on the protein receptor (PubMed:8690719, PubMed:9295285). Has a broad spectrum of substrates such as apomucin-, MUC5AC-, MUC1- and MUC2-derived peptides (PubMed:9295285).
  Evidence for the pathway: experimental (PMID:8690719, PMID:9295285)
Member: Polypeptide N-acetylgalactosaminyltransferase 10, gene GALNT10, UniProt Q86SR1, EC 2.4.1.41
  L-seryl-[protein] + UDP-N-acetyl-alpha-D-galactosamine = a 3-O-[N-acetyl-alpha-D-galactosaminyl]-L-seryl-[protein] + UDP + H(+) [RHEA:23956] PMID:12417297
  L-threonyl-[protein] + UDP-N-acetyl-alpha-D-galactosamine = a 3-O-[N-acetyl-alpha-D-galactosaminyl]-L-threonyl-[protein] + UDP + H(+) [RHEA:52424] PMID:12417297
  Cofactors: Mn(2+)
  Location: Golgi apparatus membrane; Single-pass type II membrane protein
  Function: Catalyzes the initial reaction in O-linked oligosaccharide biosynthesis, the transfer of an N-acetyl-D-galactosamine residue to a serine or threonine residue on the protein receptor. Has activity toward Muc5Ac and EA2 peptide substrates.
Member: Polypeptide N-acetylgalactosaminyltransferase 11, gene GALNT11, UniProt Q8NCW6, EC 2.4.1.41
  L-seryl-[protein] + UDP-N-acetyl-alpha-D-galactosamine = a 3-O-[N-acetyl-alpha-D-galactosaminyl]-L-seryl-[protein] + UDP + H(+) [RHEA:23956] PMID:11925450, PMID:16207894
  L-threonyl-[protein] + UDP-N-acetyl-alpha-D-galactosamine = a 3-O-[N-acetyl-alpha-D-galactosaminyl]-L-threonyl-[protein] + UDP + H(+) [RHEA:52424] PMID:11925450, PMID:16207894
  Cofactors: Mn(2+)
  Location: Golgi apparatus membrane; Single-pass type II membrane protein
Member: Polypeptide N-acetylgalactosaminyltransferase 12, gene GALNT12, UniProt Q8IXK2, EC 2.4.1.41
  L-seryl-[protein] + UDP-N-acetyl-alpha-D-galactosamine = a 3-O-[N-acetyl-alpha-D-galactosaminyl]-L-seryl-[protein] + UDP + H(+) [RHEA:23956] PMID:12135769
  L-threonyl-[protein] + UDP-N-acetyl-alpha-D-galactosamine = a 3-O-[N-acetyl-alpha-D-galactosaminyl]-L-threonyl-[protein] + UDP + H(+) [RHEA:52424] PMID:12135769
  Cofactors: Mn(2+)
  Location: Golgi apparatus membrane; Single-pass type II membrane protein
Member: Polypeptide N-acetylgalactosaminyltransferase 13, gene GALNT13, UniProt Q8IUC8, EC 2.4.1.41
  L-seryl-[protein] + UDP-N-acetyl-alpha-D-galactosamine => a 3-O-[N-acetyl-alpha-D-galactosaminyl]-L-seryl-[protein] + UDP + H(+) [RHEA:23956] PMID:12407114
  L-threonyl-[protein] + UDP-N-acetyl-alpha-D-galactosamine => a 3-O-[N-acetyl-alpha-D-galactosaminyl]-L-threonyl-[protein] + UDP + H(+) [RHEA:52424] PMID:12407114, PMID:22186971
  L-threonyl-[protein] + UDP-N-acetyl-alpha-D-galactosamine => a 3-O-[N-acetyl-alpha-D-galactosaminyl]-L-threonyl-[protein] + UDP + H(+) [RHEA:52424] PMID:22186971
  Cofactors: Mn(2+)
  Location: Golgi apparatus membrane; Single-pass type II membrane protein
  Evidence for the pathway: curator inference (PMID:12407114, PMID:22186971)
Member: Polypeptide N-acetylgalactosaminyltransferase 14, gene GALNT14, UniProt Q96FL9, EC 2.4.1.41
  L-seryl-[protein] + UDP-N-acetyl-alpha-D-galactosamine = a 3-O-[N-acetyl-alpha-D-galactosaminyl]-L-seryl-[protein] + UDP + H(+) [RHEA:23956] PMID:12507512
  L-threonyl-[protein] + UDP-N-acetyl-alpha-D-galactosamine = a 3-O-[N-acetyl-alpha-D-galactosaminyl]-L-threonyl-[protein] + UDP + H(+) [RHEA:52424] PMID:12507512
  Cofactors: Mn(2+)
  Location: Golgi apparatus membrane; Single-pass type II membrane protein
  Function: Catalyzes the initial reaction in O-linked oligosaccharide biosynthesis, the transfer of an N-acetyl-D-galactosamine residue to a serine or threonine residue on the protein receptor. Displays activity toward mucin-derived peptide substrates such as Muc2, Muc5AC, Muc7, and Muc13 (-58). May be involved in O-glycosylation in kidney.

Pathway: protein glycosylation (protein modification) in Homo sapiens (Human). (part 3 of 6)
